Organism: Arabidopsis thaliana
Source: ATRM (Arabidopsis Transcriptional Regulatory Map)

Activated targets (1):
- ATACO1 (AT2G19590), aconitase 1: PMID 19880793, 19891701

Repressed targets (1):
- LBD1 (AT1G07900), LOB domain-containing protein 1: PMID 20675575

Regulon: ATHB-1 regulon
Regulator gene: AT3G01470, homeobox 1
